Reaction: (24S)-hydroxycholesterol [side 1] = (24S)-hydroxycholesterol [side 2]
Mass and charge balanced. Transport between compartments.
Compounds:
- (24S)-hydroxycholesterol (MNXM1103818; chebi:34310), C27H46O2, charge 0, SMILES CC(C)[C@@H](O)CC[C@@H](C)[C@H]1CC[C@H]2[C@@H]3CC=C4C[C@@H](O)CC[C@]4(C)[C@H]3CC[C@]12C

The same reaction in each source database:
- BiGG: 24-Hydroxycholesterol [model boundary] = 24-Hydroxycholesterol [extracellular]
- BiGG: 24-Hydroxycholesterol [extracellular] = 24-Hydroxycholesterol [cytosol]
- BiGG: 24-Hydroxycholesterol [cytosol] = 24-Hydroxycholesterol [endoplasmic reticulum]
- VMH: (24S)-24-hydroxycholesterol [cytosol] => (24S)-24-hydroxycholesterol [extracellular]
- VMH: (24S)-24-hydroxycholesterol [endoplasmic reticulum] => (24S)-24-hydroxycholesterol [cytosol]

Names: Exchange of (24S)-24-Hydroxycholesterol; Transport of (24S)-24-Hydroxycholesterol, Extracellular Space, within Lipoproteins; Transport of (24S)-24-Hydroxycholesterol, Endoplasmatic Reticulum, within Lipoproteins

Source identifiers: BiGG EX_xol24oh_e, BiGG XOL24OHte, BiGG XOL24OHtr, VMH XOL24OHte, VMH XOL24OHtr
MetaNetX MNXR157226
